Mitotic spindle;Vesicles
Organism: Homo sapiens
Source: HPA subcellular, additional location

Members (2):
1. CZIB, TFDP2